Organism: Zymomonas mobilis subsp. mobilis (strain ATCC 31821 / ZM4 / CP4)

Sub-pathway: pyridoxine 5'-phosphate from D-erythrose 4-phosphate
Step 4 of 5: 4-hydroxythreonine-4-phosphate dehydrogenase, gene pdxA (ZMO1313), UniProt Q5NMX3, EC 1.1.1.262
  4-(phosphooxy)-L-threonine + NAD(+) = 3-amino-2-oxopropyl phosphate + CO2 + NADH [RHEA:32275]
  Cofactors: Zn(2+), Mg(2+), Co(2+)
  Location: Cytoplasm
  Evidence for the pathway: by sequence model
Step 5 of 5: Pyridoxine 5'-phosphate synthase, gene pdxJ (ZMO1708), UniProt Q5NLS8, EC 2.6.99.2
  3-amino-2-oxopropyl phosphate + 1-deoxy-D-xylulose 5-phosphate = pyridoxine 5'-phosphate + phosphate + 2 H2O + H(+) [RHEA:15265]
  Location: Cytoplasm
  Evidence for the pathway: by sequence model

Pathway: pyridoxine 5'-phosphate biosynthesis (cofactor biosynthesis) in Zymomonas mobilis subsp. mobilis (strain ATCC 31821 / ZM4 / CP4).
